# Cadherin signaling
KEGG network variation map nt06549, Homo sapiens
Category: Pathway view; Cellular processes

Members
* N01999: 
* Clasical cadherin to Hippo signaling pathway (N02000): CDH == CDH -> CTNNB -> CTNNA -> (WWC1+NF2) -> ((MST1/2+SAV1)+(LATS1/2+MOB)) -| (YAP/TAZ+TEAD)
* Clasical cadherin-p120-Rho signaling pathway (N02012): CDH == CDH -> CTNND -> ARHGAP35 -| RHOA
* Clasical cadherin to Wnt signaling pathway (N02001): CDH == CDH // CTNNB -> (TCF/LEF+CBP)
* Desmosome maturation (N02008): DSC/DSG == DSC/DSG -> (PKP+JUP) -> DSP -> (KRT1/2,DES,VIM)
* Desmosomal cadherin to Wint signaling pathway (N02009): DSC/DSG == DSC/DSG // JUP -| CTNNB -> (TCF/LEF+CBP)
* N02023: 
* clustered PCDH signaling (N02004): cPCDH == cPCDH -> (NCKAP1+ABI2+CYFIP+HSPC300+WASF) -> ARP2/3 -> (ACTB,ACTG1)
* delta1PCDH to PP1alpha signaling (N02002): PCDHD1 -| PPP1CA
* deltaPCDH8/10/18/20 to Wnt signaling (N02003): PCDH8/10/18/20 -> (GSK3B+APC+CSNK1A1) -| CTNNB -> (TCF/LEF+CBP)
* Protocadherin delta 2 to GABR1 signaling (N02005): PCDH19 -> GABRA1
* Atypical cadherin interaction, CDH23 (N02007): PCDH15 == CDH23 -> (USH1C,USH1G) -> (MYO7A,MYO1C)
* N02006: 
* DCHS to FAT4 interaction (N02011): DCHS1/2 == FAT4 -> (ATN1,MUPP1+PALS1)
* Wnt signaling pathway, PCP pathway (N02010): WNT5/11 -> (FZD3/6+CELSR) -> (DVL+ANKRD6) -> ((DAAM1,RHOA,ROCK),RAC)

Cross-references
* PATH: hsa04519
